prothioconazole-desthio
Mus musculus, Comparative Toxicogenomics Database, MeSH C000656708

Prothioconazole-desthio results in increased expression of mRNA:
- ABCC11, Abcc2, Abcc3, Cyp27a1, Cyp7a1, Cyp8b1, Defa5, Klf4, Mmp7, Muc1, Slc10a1 (PMID 36007749)

Prothioconazole-desthio results in decreased expression of mRNA:
- Cldn1, Fabp6, Fgf15, Mep1b, Nr1h4, Slc10a2, Slc51a, Slc51b, Tjp1 (PMID 36007749)

Effects on cell and tissue processes:
- prothioconazole-desthio affects host-mediated regulation of intestinal microbiota composition, in Colon (PMID 36007749)
- prothioconazole-desthio results in increased positive regulation of bile acid secretion, in Serum (PMID 36007749)
- prothioconazole-desthio results in increased positive regulation of cholesterol efflux, in Serum (PMID 36007749)
- prothioconazole-desthio results in increased regulation of bile acid metabolic process, in Liver (PMID 36007749)
- [prothioconazole-desthio results in increased regulation of bile acid metabolic process] which results in increased abundance of Bile Acids and Salts, in Liver (PMID 36007749)
